Butenafine
KEGG drug group DG00378

Targets:
squalene epoxidase [KO:
K00511
]

Members:
D07596  Butenafine (INN)
D01093  Butenafine hydrochloride (JP17/USAN) <JP/US>

Comment:
Benzylamine antifungals
ATC code:
D01AE23
